Pathway: chorismate biosynthesis
Organism: Alkaliphilus oremlandii (strain OhILAs) (Clostridium oremlandii (strain OhILAs))

Class: Metabolic intermediate biosynthesis

Sub-pathway: chorismate from D-erythrose 4-phosphate and phosphoenolpyruvate
Step 2 of 7: 3-dehydroquinate synthase, gene aroB (Clos_1358), UniProt A8MH15, EC 4.2.3.4
  7-phospho-2-dehydro-3-deoxy-D-arabino-heptonate = 3-dehydroquinate + phosphate [RHEA:21968]
  Cofactors: Co(2+), Zn(2+), NAD(+)
  Location: Cytoplasm
  Evidence for the pathway: by sequence model
Step 3 of 7: 3-dehydroquinate dehydratase, gene aroD (Clos_2337), UniProt A8MJ87, EC 4.2.1.10
  3-dehydroquinate = 3-dehydroshikimate + H2O [RHEA:21096]
  Evidence for the pathway: by sequence model
Step 4 of 7: Shikimate dehydrogenase (NADP(+)), gene aroE (Clos_0042), UniProt A8MEE1, EC 1.1.1.25
  shikimate + NADP(+) = 3-dehydroshikimate + NADPH + H(+) [RHEA:17737]
  Evidence for the pathway: by sequence model
Step 5 of 7: Shikimate kinase, gene aroK (Clos_1625), UniProt A8MFK5, EC 2.7.1.71
  shikimate + ATP = 3-phosphoshikimate + ADP + H(+) [RHEA:13121]
  Cofactors: Mg(2+)
  Location: Cytoplasm
  Evidence for the pathway: by sequence model
Step 6 of 7: 3-phosphoshikimate 1-carboxyvinyltransferase, gene aroA (Clos_1359), UniProt A8MH16, EC 2.5.1.19
  3-phosphoshikimate + phosphoenolpyruvate => 5-O-(1-carboxyvinyl)-3-phosphoshikimate + phosphate [RHEA:21256]
  Location: Cytoplasm
  Function: Catalyzes the transfer of the enolpyruvyl moiety of phosphoenolpyruvate (PEP) to the 5-hydroxyl of shikimate-3-phosphate (S3P) to produce enolpyruvyl shikimate-3-phosphate and inorganic phosphate.
  Evidence for the pathway: by sequence model
Step 7 of 7: Chorismate synthase, gene aroC (Clos_1357), UniProt A8MH14, EC 4.2.3.5
  5-O-(1-carboxyvinyl)-3-phosphoshikimate = chorismate + phosphate [RHEA:21020]
  Cofactors: FMNH2
  Evidence for the pathway: by sequence model
